Organism: Mus musculus
Source: PhosphoSitePlus regulatory sites

Modified sites with a known effect (4):
- Y169 phosphorylation: PSPATDLyQVPPGPG | process: cell motility, altered | note: SH3 and CCH domains are required for P130Cas tyrosine phosphorylation and promoting cell migration. | PMID 20430882
- Y253 phosphorylation: APGPQDIyDVPPVRG | process: carcinogenesis, induced; cell motility, induced; cell motility, altered | note: SH3 and CCH domains are required for P130Cas tyrosine phosphorylation and promoting cell migration.   ; migration, invasion, metastasis | PMID 20430882; 21963850
- Y271 phosphorylation: NQYGQEVyDTPPMAV | process: carcinogenesis, induced; cell motility, induced | note: migration, invasion, metastasis | PMID 21963850
- Y414 phosphorylation: SVVDDGVyAVPPPAE | process: carcinogenesis, induced; cell motility, induced; cell motility, altered; cytoskeletal reorganization | PMID 20430882; 36375119

Protein: Bcar1 (breast cancer anti-estrogen resistance 1)
Protein type: Adaptor/scaffold; Motility/polarity/chemotaxis
UniProt: Q61140
